Possible Homo sapiens genes, matched automatically to the figure's text: HDGF, MDH2, MYH9, LMNA, HSPD1, TOP1, RPN1, ALDOA, P4HB, ACTN4, HNRNPC, API5, EIF4A1, USP14, PGK1, RPS27A, UBA1, MYB, DDX21, BAZ1B, KMT2C, VIM, RANBP2, DDX5, RANBP1, DDB1, IMPDH2, ANXA2, ENO1, CAP1

Caption: Protein-protein interaction network and functional enrichment analysis of proteins with acetylation, carbamylation and phosphorylation sites regulated by bacterial lipopolysaccharide (LPS). The network contains 54 common proteins which had altered levels of carbamylation, acetylation, and phosphorylation by the LPS treatment (n = 4) vs. control group (n = 3). The bar graph shows the direction of regulation (p < 0.05) of the three modifications after LPS treatment. The network was enriched in proteins of the innate immune system, cytokine signaling pathway in immune system, and protein post-translation modification pathway using Reactome and they are highlighted the color of pink, blue, green, respectively. The line colors represent if the interactions were experimental determined (pink) and curated in databases (purple)
Paper: Analysis of a macrophage carbamylated proteome reveals a function in post-translational modification crosstalk. Youngki You, et al. Cell Commun Signal. 2023;21(NA):241. PMC10506243, F5
Pathway figure: Protein-protein interaction network and functional enrichment analysis of proteins with acetylation, carbamylation and phosphorylation sites regulated by bacterial lipopolysaccharide (LPS)
